A drug group

## Class
* Gastrointestinal agent
* DG01975  Agents for peptic ulcer
* DG01481  Histamine receptor H2 antagonist
* Metabolizing enzyme inhibitor
* DG01645  CYP2D6 inhibitor
* DG02852  CYP3A/CYP3A4 inhibitor
* DG01522  CYP3A4 inhibitor

Name of this drug group: Cimetidine
KEGG drug group DG00017

## Members
* D00295  Cimetidine (JP19/USP/INN)  <JP/US>
* D03503  Cimetidine hydrochloride (USP)  <US>

## Comment
* ATC code: A02BA01
